Type: synthetic organic

Targets:
- GAL2 receptor [GALR2] (antagonist; pKi 6.0; human; PMID 16287967)
- GAL3 receptor [GALR3] (antagonist, selective; pKi 8.3; human; PMID 16287967, 16789730, 16730981)

Ligand: SNAP 398299